Pathway: spermidine biosynthesis
Organism: Escherichia fergusonii (strain ATCC 35469 / DSM 13698 / CCUG 18766 / IAM 14443 / JCM 21226 / LMG 7866 / NBRC 102419 / NCTC 12128 / CDC 0568-73)

Class: Amine and polyamine biosynthesis

Sub-pathway: spermidine from putrescine
Step 1 of 1: Polyamine aminopropyltransferase, gene speE (EFER_0142), UniProt B7LVY5, EC 2.5.1.16
  S-adenosyl 3-(methylsulfanyl)propylamine + putrescine = S-methyl-5'-thioadenosine + spermidine + H(+) [RHEA:12721]
  Location: Cytoplasm
  Function: Catalyzes the irreversible transfer of a propylamine group from the amino donor S-adenosylmethioninamine (decarboxy-AdoMet) to putrescine (1,4-diaminobutane) to yield spermidine.
  Evidence for the pathway: by sequence model
